iAPECO1_1312: Cell Envelope Biosynthesis
Organism: Escherichia coli APEC O1
134 reactions and 53 genes.

1. 3-oxoacyl-[acyl-carrier-protein] reductase (n-C4:0), EC 1.1.1.100
   Acetoacetyl-ACP + H+ + NADPH <-> (3R)-3-Hydroxyacyl-[acyl-carrier protein] + NADP+  (cytosol)
   Genes: fabG [APECO1_RS05515]
   MetaNetX MNXR94950

2. 3-hydroxyacyl-[acyl-carrier-protein] dehydratase (n-C4:0), EC 4.2.1.58
   (3R)-3-Hydroxyacyl-[acyl-carrier protein] -> But-2-enoyl-[acyl-carrier protein] + H2O  (cytosol)
   Genes: APECO1_59 or APECO1_RS00950
   MetaNetX MNXR94885

3. Enoyl-[acyl-carrier-protein] reductase (NADH) (n-C4:0), EC 2.3.1.-
   But-2-enoyl-[acyl-carrier protein] + H+ + NADH -> Butyryl-ACP (n-C4:0ACP) + NAD+  (cytosol)
   Genes: APECO1_RS07150
   MetaNetX MNXR97863

4. 3-oxoacyl-[acyl-carrier-protein] synthase (n-C6:0), EC 2.3.1.86
   Butyryl-ACP (n-C4:0ACP) + H+ + Malonyl-[acyl-carrier protein] -> 3-Oxohexanoyl-[acyl-carrier protein] + Acyl carrier protein + CO2  (cytosol)
   Genes: APECO1_RS05525 or APECO1_RS12900
   MetaNetX MNXR94963

5. 3-oxoacyl-[acyl-carrier-protein] reductase (n-C6:0), EC 2.3.1.86, 2.3.1.-, 2.3.1.85, 1.1.1.100
   3-Oxohexanoyl-[acyl-carrier protein] + H+ + NADPH <-> (R)-3-Hydroxyhexanoyl-[acyl-carrier protein] + NADP+  (cytosol)
   Genes: fabG [APECO1_RS05515]
   KEGG R04953; MetaNetX MNXR94952

6. 3-hydroxyacyl-[acyl-carrier-protein] dehydratase (n-C6:0), EC 2.3.1.85, 4.2.1.58, 2.3.1.86, 4.2.1.59, 2.3.1.-
   (R)-3-Hydroxyhexanoyl-[acyl-carrier protein] -> H2O + Trans-Hex-2-enoyl-[acyl-carrier protein]  (cytosol)
   Genes: APECO1_59 or APECO1_RS00950
   KEGG R04954; MetaNetX MNXR94887

7. Enoyl-[acyl-carrier-protein] reductase (NADH) (n-C6:0), EC 2.3.1.-
   H+ + NADH + Trans-Hex-2-enoyl-[acyl-carrier protein] -> Hexanoyl-ACP (n-C6:0ACP) + NAD+  (cytosol)
   Genes: APECO1_RS07150
   MetaNetX MNXR97865

8. 3-oxoacyl-[acyl-carrier-protein] synthase (n-C8:0), EC 2.3.1.86
   H+ + Hexanoyl-ACP (n-C6:0ACP) + Malonyl-[acyl-carrier protein] -> 3-Oxooctanoyl-[acyl-carrier protein] + Acyl carrier protein + CO2  (cytosol)
   Genes: APECO1_RS12900 or APECO1_RS05525
   MetaNetX MNXR94964

9. 3-oxoacyl-[acyl-carrier-protein] reductase (n-C8:0), EC 2.3.1.86, 2.3.1.-, 2.3.1.85, 1.1.1.100
   3-Oxooctanoyl-[acyl-carrier protein] + H+ + NADPH <-> (R)-3-Hydroxyoctanoyl-[acyl-carrier protein] + NADP+  (cytosol)
   Genes: fabG [APECO1_RS05515]
   KEGG R04536; MetaNetX MNXR94953

10. 3-hydroxyacyl-[acyl-carrier-protein] dehydratase (n-C8:0), EC 2.3.1.85, 4.2.1.58, 2.3.1.86, 4.2.1.61, 4.2.1.59, 2.3.1.-
   (R)-3-Hydroxyoctanoyl-[acyl-carrier protein] -> H2O + Trans-Oct-2-enoyl-[acyl-carrier protein]  (cytosol)
   Genes: APECO1_59 or APECO1_RS00950
   KEGG R04537; MetaNetX MNXR94888

11. Enoyl-[acyl-carrier-protein] reductase (NADH) (n-C8:0), EC 2.3.1.-
   H+ + NADH + Trans-Oct-2-enoyl-[acyl-carrier protein] -> NAD+ + Octanoyl-ACP (n-C8:0ACP)  (cytosol)
   Genes: APECO1_RS07150
   MetaNetX MNXR97867

12. 3-oxoacyl-[acyl-carrier-protein] synthase (n-C10:0), EC 2.3.1.86
   H+ + Malonyl-[acyl-carrier protein] + Octanoyl-ACP (n-C8:0ACP) -> 3-Oxodecanoyl-[acyl-carrier protein] + Acyl carrier protein + CO2  (cytosol)
   Genes: APECO1_RS12900 or APECO1_RS05525
   MetaNetX MNXR94954

13. 3-oxoacyl-[acyl-carrier-protein] reductase (n-C10:0), EC 2.3.1.86, 2.3.1.-, 2.3.1.85, 1.1.1.100
   3-Oxodecanoyl-[acyl-carrier protein] + H+ + NADPH <-> (R)-3-Hydroxydecanoyl-[acyl-carrier protein] + NADP+  (cytosol)
   Genes: fabG [APECO1_RS05515]
   KEGG R04534; MetaNetX MNXR94941

14. 3-hydroxyacyl-[acyl-carrier-protein] dehydratase (n-C10:0), EC 2.3.1.85, 4.2.1.58, 4.2.1.60, 2.3.1.86, 4.2.1.61, 4.2.1.59, 2.3.1.-
   (R)-3-Hydroxydecanoyl-[acyl-carrier protein] -> H2O + Trans-Dec-2-enoyl-[acyl-carrier protein]  (cytosol)
   Genes: APECO1_59 or APECO1_RS00950
   KEGG R04535; MetaNetX MNXR94876

15. Enoyl-[acyl-carrier-protein] reductase (NADH) (n-C10:0), EC 2.3.1.-
   H+ + NADH + Trans-Dec-2-enoyl-[acyl-carrier protein] -> Decanoyl-ACP (n-C10:0ACP) + NAD+  (cytosol)
   Genes: APECO1_RS07150
   MetaNetX MNXR97845

16. 3-oxoacyl-[acyl-carrier-protein] synthase (n-C12:0), EC 2.3.1.86
   Decanoyl-ACP (n-C10:0ACP) + H+ + Malonyl-[acyl-carrier protein] -> 3-Oxododecanoyl-[acyl-carrier protein] + Acyl carrier protein + CO2  (cytosol)
   Genes: APECO1_RS05525 or APECO1_RS12900
   MetaNetX MNXR94955

17. 3-oxoacyl-[acyl-carrier-protein] reductase (n-C12:0), EC 2.3.1.86, 2.3.1.-, 2.3.1.85, 1.1.1.100
   3-Oxododecanoyl-[acyl-carrier protein] + H+ + NADPH <-> (R)-3-Hydroxydodecanoyl-[acyl-carrier protein] + NADP+  (cytosol)
   Genes: fabG [APECO1_RS05515]
   KEGG R04964; MetaNetX MNXR94942

18. 3-hydroxyacyl-[acyl-carrier-protein] dehydratase (n-C12:0), EC 2.3.1.85, 4.2.1.58, 4.2.1.60, 2.3.1.86, 4.2.1.61, 4.2.1.59, 2.3.1.-
   (R)-3-Hydroxydodecanoyl-[acyl-carrier protein] -> H2O + Trans-Dodec-2-enoyl-[acyl-carrier protein]  (cytosol)
   Genes: APECO1_RS00950 or APECO1_59
   KEGG R04965; MetaNetX MNXR94877

19. Enoyl-[acyl-carrier-protein] reductase (NADH) (n-C12:0), EC 2.3.1.-
   H+ + NADH + Trans-Dodec-2-enoyl-[acyl-carrier protein] -> Dodecanoyl-ACP (n-C12:0ACP) + NAD+  (cytosol)
   Genes: APECO1_RS07150
   MetaNetX MNXR97847

20. 3-oxoacyl-[acyl-carrier-protein] synthase (n-C14:0), EC 2.3.1.86
   Dodecanoyl-ACP (n-C12:0ACP) + H+ + Malonyl-[acyl-carrier protein] -> 3-Oxotetradecanoyl-[acyl-carrier protein] + Acyl carrier protein + CO2  (cytosol)
   Genes: APECO1_RS12900 or APECO1_RS05525
   MetaNetX MNXR94957

21. 3-oxoacyl-[acyl-carrier-protein] reductase (n-C14:0), EC 2.3.1.86, 2.3.1.-, 2.3.1.85, 1.1.1.100
   3-Oxotetradecanoyl-[acyl-carrier protein] + H+ + NADPH <-> (R)-3-Hydroxytetradecanoyl-[acyl-carrier protein] + NADP+  (cytosol)
   Genes: fabG [APECO1_RS05515]
   KEGG R04566; MetaNetX MNXR94944

22. 3-hydroxyacyl-[acyl-carrier-protein] dehydratase (n-C14:0), EC 2.3.1.85, 2.3.1.86, 4.2.1.61, 4.2.1.59, 2.3.1.-
   (R)-3-Hydroxytetradecanoyl-[acyl-carrier protein] -> H2O + Trans-Tetradec-2-enoyl-[acyl-carrier protein]  (cytosol)
   Genes: APECO1_59 or APECO1_RS00950
   KEGG R04568; MetaNetX MNXR94879

23. Enoyl-[acyl-carrier-protein] reductase (NADH) (n-C14:0), EC 2.3.1.-
   H+ + NADH + Trans-Tetradec-2-enoyl-[acyl-carrier protein] -> Myristoyl-ACP (n-C14:0ACP) + NAD+  (cytosol)
   Genes: APECO1_RS07150
   MetaNetX MNXR97851

24. 3-oxoacyl-[acyl-carrier-protein] synthase (n-C16:0), EC 2.3.1.86
   H+ + Malonyl-[acyl-carrier protein] + Myristoyl-ACP (n-C14:0ACP) -> 3-Oxohexadecanoyl-[acyl-carrier protein] + Acyl carrier protein + CO2  (cytosol)
   Genes: APECO1_RS12900 or APECO1_RS05525
   MetaNetX MNXR94959

25. 3-oxoacyl-[acyl-carrier-protein] reductase (n-C16:0), EC 2.3.1.86, 2.3.1.-, 2.3.1.85, 1.1.1.100
   3-Oxohexadecanoyl-[acyl-carrier protein] + H+ + NADPH <-> R-3-hydroxypalmitoyl-[acyl-carrier protein] + NADP+  (cytosol)
   Genes: fabG [APECO1_RS05515]
   KEGG R04543; MetaNetX MNXR94946

26. 3-hydroxyacyl-[acyl-carrier-protein] dehydratase (n-C16:0), EC 2.3.1.85, 2.3.1.86, 4.2.1.61, 4.2.1.59, 2.3.1.-
   R-3-hydroxypalmitoyl-[acyl-carrier protein] -> H2O + Trans-Hexadec-2-enoyl-[acyl-carrier protein]  (cytosol)
   Genes: APECO1_59 or APECO1_RS00950
   KEGG R04544; MetaNetX MNXR94881

27. Enoyl-[acyl-carrier-protein] reductase (NADH) (n-C16:0), EC 1.3.1.9
   H+ + NADH + Trans-Hexadec-2-enoyl-[acyl-carrier protein] -> NAD+ + Palmitoyl-ACP (n-C16:0ACP)  (cytosol)
   Genes: APECO1_RS07150
   MetaNetX MNXR97855

28. 3-oxoacyl-[acyl-carrier-protein] synthase (n-C18:0), EC 2.3.1.41
   H+ + Malonyl-[acyl-carrier protein] + Palmitoyl-ACP (n-C16:0ACP) -> 3-Oxooctadecanoyl-[acyl-carrier protein] + Acyl carrier protein + CO2  (cytosol)
   Genes: APECO1_RS05525 or APECO1_RS12900
   MetaNetX MNXR94961

29. 3-oxoacyl-[acyl-carrier-protein] reductase (n-C18:0), EC 1.1.1.100
   3-Oxooctadecanoyl-[acyl-carrier protein] + H+ + NADPH <-> (R)-3-Hydroxyoctadecanoyl-[acyl-carrier protein] + NADP+  (cytosol)
   Genes: fabG [APECO1_RS05515]
   MetaNetX MNXR94948

30. 3-hydroxyacyl-[acyl-carrier-protein] dehydratase (n-C18:0), EC 4.2.1.61, 4.2.1.-, 2.3.1.-
   (R)-3-Hydroxyoctadecanoyl-[acyl-carrier protein] -> H2O + Trans-octadec-2-enoyl-[acyl-carrier protein]  (cytosol)
   Genes: APECO1_59 or APECO1_RS00950
   KEGG R07764; MetaNetX MNXR94883

31. Enoyl-[acyl-carrier-protein] reductase (NADH) (n-C18:0), EC 1.3.1.9
   H+ + NADH + Trans-octadec-2-enoyl-[acyl-carrier protein] -> NAD+ + Octadecanoyl-ACP (n-C18:0ACP)  (cytosol)
   Genes: APECO1_RS07150
   MetaNetX MNXR97859

32. Enoyl-[acyl-carrier-protein] reductase (NADPH) (n-C18:0), EC 1.3.1.10
   H+ + NADPH + Trans-octadec-2-enoyl-[acyl-carrier protein] -> NADP+ + Octadecanoyl-ACP (n-C18:0ACP)  (cytosol)
   Genes: APECO1_RS07150
   MetaNetX MNXR97860

33. Acyl-[acyl-carrier-protein] synthetase (n-C14:0), EC 6.2.1.20
   Acyl carrier protein + ATP + Tetradecanoate (n-C14:0) -> AMP + Myristoyl-ACP (n-C14:0ACP) + Diphosphate  (cytosol)
   Genes: APECO1_RS16225 and acpP
   MetaNetX MNXR95138

34. Fatty-acyl-ACP hydrolase, EC 3.1.2.14
   H2O + Myristoyl-ACP (n-C14:0ACP) -> Acyl carrier protein + H+ + Tetradecanoate (n-C14:0)  (cytosol)
   Genes: APECO1_RS02055
   MetaNetX MNXR99089

35. Acyl-[acyl-carrier-protein] synthetase  (n-C14:1), EC 6.2.1.20
   Acyl carrier protein + ATP + Tetradecenoate (n-C14:1) -> AMP + Diphosphate + Cis-tetradec-7-enoyl-[acyl-carrier protein] (n-C14:1)  (cytosol)
   Genes: APECO1_RS16225 and acpP
   MetaNetX MNXR95141

36. 3-oxoacyl-[acyl-carrier-protein] synthase (n-C16:1), EC 2.3.1.41
   H+ + Malonyl-[acyl-carrier protein] + Cis-tetradec-7-enoyl-[acyl-carrier protein] (n-C14:1) -> 3-oxo-cis-palm-9-eoyl-[acyl-carrier protein] + Acyl carrier protein + CO2  (cytosol)
   Genes: APECO1_RS12900
   MetaNetX MNXR94960

37. 3-oxoacyl-[acyl-carrier-protein] reductase (n-C16:1), EC 1.1.1.100
   3-oxo-cis-palm-9-eoyl-[acyl-carrier protein] + H+ + NADPH -> (R)-3-hydroxy-cis-palm-9-eoyl-[acyl-carrier protein] + NADP+  (cytosol)
   Genes: fabG [APECO1_RS05515]
   MetaNetX MNXR94947

38. 3-hydroxyacyl-[acyl-carrier-protein] dehydratase (n-C16:1), EC 4.2.1.61
   (R)-3-hydroxy-cis-palm-9-eoyl-[acyl-carrier protein] -> H2O + Trans-3-cis-9-palmitoleoyl-[acyl-carrier protein]  (cytosol)
   Genes: APECO1_RS00950 or APECO1_59
   MetaNetX MNXR94882

39. Enoyl-[acyl-carrier-protein] reductase (NADH) (n-C16:1), EC 1.3.1.9
   H+ + NADH + Trans-3-cis-9-palmitoleoyl-[acyl-carrier protein] -> Cis-hexadec-9-enoyl-[acyl-carrier protein] (n-C16:1) + NAD+  (cytosol)
   Genes: APECO1_RS07150
   MetaNetX MNXR97857

40. 3-oxoacyl-[acyl-carrier-protein] synthase (n-C18:1), EC 2.3.1.179
   H+ + Cis-hexadec-9-enoyl-[acyl-carrier protein] (n-C16:1) + Malonyl-[acyl-carrier protein] -> 3-oxo-cis-vacc-11-enoyl-[acyl-carrier protein] + Acyl carrier protein + CO2  (cytosol)
   Genes: APECO1_RS05525
   MetaNetX MNXR94962

41. 3-oxoacyl-[acyl-carrier-protein] reductase (n-C18:1), EC 1.1.1.100
   3-oxo-cis-vacc-11-enoyl-[acyl-carrier protein] + H+ + NADPH -> (R)-3-hydroxy-cis-vacc-11-enoyl-[acyl-carrier protein] + NADP+  (cytosol)
   Genes: fabG [APECO1_RS05515]
   MetaNetX MNXR94949

42. 3-hydroxyacyl-[acyl-carrier-protein] dehydratase (n-C18:1), EC 4.2.1.61
   (R)-3-hydroxy-cis-vacc-11-enoyl-[acyl-carrier protein] -> H2O + Trans-3-cis-11-vacceoyl-[acyl-carrier protein]  (cytosol)
   Genes: APECO1_59 or APECO1_RS00950
   MetaNetX MNXR94884

43. Enoyl-[acyl-carrier-protein] reductase (NADH) (n-C18:1), EC 1.3.1.9
   H+ + NADH + Trans-3-cis-11-vacceoyl-[acyl-carrier protein] -> NAD+ + Cis-octadec-11-enoyl-[acyl-carrier protein] (n-C18:1)  (cytosol)
   Genes: APECO1_RS07150
   MetaNetX MNXR97861

44. Enoyl-[acyl-carrier-protein] reductase (NADPH) (n-C18:1), EC 1.3.1.10
   H+ + NADPH + Trans-3-cis-11-vacceoyl-[acyl-carrier protein] -> NADP+ + Cis-octadec-11-enoyl-[acyl-carrier protein] (n-C18:1)  (cytosol)
   Genes: APECO1_RS07150
   MetaNetX MNXR97862

45. Acyl-[acyl-carrier-protein] synthetase  (n-C16:0), EC 6.2.1.20
   Acyl carrier protein + ATP + Hexadecanoate (n-C16:0) -> AMP + Palmitoyl-ACP (n-C16:0ACP) + Diphosphate  (cytosol)
   Genes: APECO1_RS16225 and acpP
   MetaNetX MNXR95142

46. Fatty-acyl-ACP hydrolase, EC 3.1.2.14
   H2O + Palmitoyl-ACP (n-C16:0ACP) -> Acyl carrier protein + H+ + Hexadecanoate (n-C16:0)  (cytosol)
   Genes: APECO1_RS02055
   MetaNetX MNXR99097

47. Acyl-[acyl-carrier-protein] synthetase  (n-C16:1)
   Acyl carrier protein + ATP + Hexadecenoate (n-C16:1) -> AMP + Cis-hexadec-9-enoyl-[acyl-carrier protein] (n-C16:1) + Diphosphate  (cytosol)
   Genes: APECO1_RS16225 and acpP
   MetaNetX MNXR95143

48. Fatty-acyl-ACP hydrolase, EC 3.1.2.14
   H2O + Cis-hexadec-9-enoyl-[acyl-carrier protein] (n-C16:1) -> Acyl carrier protein + H+ + Hexadecenoate (n-C16:1)  (cytosol)
   Genes: APECO1_RS02055
   MetaNetX MNXR99103

49. Acyl-[acyl-carrier-protein] synthetase  (n-C18:1)
   Acyl carrier protein + ATP + Octadecenoate (n-C18:1) -> AMP + Cis-octadec-11-enoyl-[acyl-carrier protein] (n-C18:1) + Diphosphate  (cytosol)
   Genes: APECO1_RS16225 and acpP
   MetaNetX MNXR95144

50. Acyl-[acyl-carrier-protein] synthetase  (n-C18:0), EC 6.2.1.20
   Acyl carrier protein + ATP + Octadecanoate (n-C18:0) -> AMP + Octadecanoyl-ACP (n-C18:0ACP) + Diphosphate  (cytosol)
   Genes: APECO1_RS16225 and acpP
   MetaNetX MNXR95145

51. Acyl-[acyl-carrier-protein] synthetase  (n-C12:0), EC 6.2.1.
   Acyl carrier protein + ATP + Dodecanoate (n-C12:0) -> AMP + Dodecanoyl-ACP (n-C12:0ACP) + Diphosphate  (cytosol)
   Genes: APECO1_RS16225 and acpP
   MetaNetX MNXR95146

52. Fatty-acyl-ACP hydrolase, EC 3.1.2.21
   Dodecanoyl-ACP (n-C12:0ACP) + H2O -> Acyl carrier protein + Dodecanoate (n-C12:0) + H+  (cytosol)
   Genes: APECO1_RS02055
   MetaNetX MNXR99087

53. Acyl-[acyl-carrier-protein] synthetase  (n-C10:0), EC 6.2.1.20
   Acyl carrier protein + ATP + Decanoate (n-C10:0) -> AMP + Decanoyl-ACP (n-C10:0ACP) + Diphosphate  (cytosol)
   Genes: APECO1_RS16225 and acpP
   MetaNetX MNXR95147

54. Fatty-acyl-ACP hydrolase, EC 3.1.2.21
   Decanoyl-ACP (n-C10:0ACP) + H2O -> Acyl carrier protein + Decanoate (n-C10:0) + H+  (cytosol)
   Genes: APECO1_RS02055
   MetaNetX MNXR99086

55. Acyl-[acyl-carrier-protein] synthetase  (n-C8:0), EC 6.2.1.
   Acyl carrier protein + ATP + Octanoate (n-C8:0) -> AMP + Octanoyl-ACP (n-C8:0ACP) + Diphosphate  (cytosol)
   Genes: APECO1_RS16225 and acpP
   MetaNetX MNXR95148

56. Fatty-acyl-ACP hydrolase, EC 3.1.2.21
   H2O + Octanoyl-ACP (n-C8:0ACP) -> Acyl carrier protein + H+ + Octanoate (n-C8:0)  (cytosol)
   Genes: APECO1_RS02055
   MetaNetX MNXR99125

57. Enoyl-[acyl-carrier-protein] reductase (NADPH) (n-C16:1), EC 1.3.1.10
   H+ + NADPH + Trans-3-cis-9-palmitoleoyl-[acyl-carrier protein] -> Cis-hexadec-9-enoyl-[acyl-carrier protein] (n-C16:1) + NADP+  (cytosol)
   Genes: APECO1_RS07150
   MetaNetX MNXR97858

58. Fatty-acyl-ACP hydrolase, EC 3.1.2.14
   H2O + Cis-tetradec-7-enoyl-[acyl-carrier protein] (n-C14:1) -> Acyl carrier protein + H+ + Tetradecenoate (n-C14:1)  (cytosol)
   Genes: APECO1_RS02055
   MetaNetX MNXR99093

59. Enoyl-[acyl-carrier-protein] reductase (NADPH) (n-C16:0), EC 1.3.1.10
   H+ + NADPH + Trans-Hexadec-2-enoyl-[acyl-carrier protein] -> NADP+ + Palmitoyl-ACP (n-C16:0ACP)  (cytosol)
   Genes: APECO1_RS07150
   MetaNetX MNXR97856

60. Enoyl-[acyl-carrier-protein] reductase (NADPH) (n-C14:0), EC 2.3.1.86
   H+ + NADPH + Trans-Tetradec-2-enoyl-[acyl-carrier protein] -> Myristoyl-ACP (n-C14:0ACP) + NADP+  (cytosol)
   Genes: APECO1_RS07150
   MetaNetX MNXR97852

61. Enoyl-[acyl-carrier-protein] reductase (NADPH) (n-C12:0), EC 2.3.1.86
   H+ + NADPH + Trans-Dodec-2-enoyl-[acyl-carrier protein] -> Dodecanoyl-ACP (n-C12:0ACP) + NADP+  (cytosol)
   Genes: APECO1_RS07150
   MetaNetX MNXR97848

62. Enoyl-[acyl-carrier-protein] reductase (NADPH) (n-C10:0), EC 2.3.1.86
   H+ + NADPH + Trans-Dec-2-enoyl-[acyl-carrier protein] -> Decanoyl-ACP (n-C10:0ACP) + NADP+  (cytosol)
   Genes: APECO1_RS07150
   MetaNetX MNXR97846

63. Trans-2-decenoyl-ACP isomerase
   Trans-Dec-2-enoyl-[acyl-carrier protein] <-> Cis-dec-3-enoyl-[acyl-carrier protein] (n-C10:1)  (cytosol)
   Genes: APECO1_59
   MetaNetX MNXR104659

64. 3-oxoacyl-[acyl-carrier-protein] synthase (n-C12:1), EC 2.3.1.41
   Cis-dec-3-enoyl-[acyl-carrier protein] (n-C10:1) + H+ + Malonyl-[acyl-carrier protein] -> 3-oxo-cis-dodec-5-enoyl-[acyl-carrier protein] + Acyl carrier protein + CO2  (cytosol)
   Genes: APECO1_RS12900
   MetaNetX MNXR94956

65. 3-oxoacyl-[acyl-carrier-protein] reductase (n-C12:1), EC 1.1.1.100
   3-oxo-cis-dodec-5-enoyl-[acyl-carrier protein] + H+ + NADPH -> (R)-3-hydroxy-cis-dodec-5-enoyl-[acyl-carrier protein] + NADP+  (cytosol)
   Genes: fabG [APECO1_RS05515]
   MetaNetX MNXR94943

66. 3-hydroxyacyl-[acyl-carrier-protein] dehydratase (n-C12:1), EC 4.2.1.61
   (R)-3-hydroxy-cis-dodec-5-enoyl-[acyl-carrier protein] -> H2O + Trans-3-cis-5-dodecenoyl-[acyl-carrier protein]  (cytosol)
   Genes: APECO1_RS00950 or APECO1_59
   MetaNetX MNXR94878

67. Enoyl-[acyl-carrier-protein] reductase (NADH) (n-C12:1), EC 1.3.1.9
   H+ + NADH + Trans-3-cis-5-dodecenoyl-[acyl-carrier protein] -> Cis-dodec-5-enoyl-[acyl-carrier protein] (n-C12:1) + NAD+  (cytosol)
   Genes: APECO1_RS07150
   MetaNetX MNXR97849

68. 3-oxoacyl-[acyl-carrier-protein] synthase (n-C14:1), EC 2.3.1.41
   Cis-dodec-5-enoyl-[acyl-carrier protein] (n-C12:1) + H+ + Malonyl-[acyl-carrier protein] -> 3-oxo-cis-myristol-7-eoyl-[acyl-carrier protein] + Acyl carrier protein + CO2  (cytosol)
   Genes: APECO1_RS12900
   MetaNetX MNXR94958

69. 3-oxoacyl-[acyl-carrier-protein] reductase (n-C14:1), EC 1.1.1.100
   3-oxo-cis-myristol-7-eoyl-[acyl-carrier protein] + H+ + NADPH -> (R)-3-hydroxy-cis-myristol-7-eoyl-[acyl-carrier protein] + NADP+  (cytosol)
   Genes: fabG [APECO1_RS05515]
   MetaNetX MNXR94945

70. 3-hydroxyacyl-[acyl-carrier-protein] dehydratase (n-C14:1), EC 4.2.1.61
   (R)-3-hydroxy-cis-myristol-7-eoyl-[acyl-carrier protein] -> H2O + Trans-3-cis-7-myristoleoyl-[acyl-carrier protein]  (cytosol)
   Genes: APECO1_59 or APECO1_RS00950
   MetaNetX MNXR94880

71. Enoyl-[acyl-carrier-protein] reductase (NADH) (n-C14:1), EC 1.3.1.9
   H+ + NADH + Trans-3-cis-7-myristoleoyl-[acyl-carrier protein] -> NAD+ + Cis-tetradec-7-enoyl-[acyl-carrier protein] (n-C14:1)  (cytosol)
   Genes: APECO1_RS07150
   MetaNetX MNXR97853

72. Enoyl-[acyl-carrier-protein] reductase (NADPH) (n-C14:1), EC 1.3.1.10
   H+ + NADPH + Trans-3-cis-7-myristoleoyl-[acyl-carrier protein] -> NADP+ + Cis-tetradec-7-enoyl-[acyl-carrier protein] (n-C14:1)  (cytosol)
   Genes: APECO1_RS07150
   MetaNetX MNXR97854

73. Enoyl-[acyl-carrier-protein] reductase (NADPH) (n-C12:1), EC 1.3.1.10
   H+ + NADPH + Trans-3-cis-5-dodecenoyl-[acyl-carrier protein] -> Cis-dodec-5-enoyl-[acyl-carrier protein] (n-C12:1) + NADP+  (cytosol)
   Genes: APECO1_RS07150
   MetaNetX MNXR97850

74. Enoyl-[acyl-carrier-protein] reductase (NADPH) (n-C8:0), EC 2.3.1.86
   H+ + NADPH + Trans-Oct-2-enoyl-[acyl-carrier protein] -> NADP+ + Octanoyl-ACP (n-C8:0ACP)  (cytosol)
   Genes: APECO1_RS07150
   MetaNetX MNXR97868

75. Enoyl-[acyl-carrier-protein] reductase (NADPH) (n-C6:0), EC 2.3.1.86
   H+ + NADPH + Trans-Hex-2-enoyl-[acyl-carrier protein] -> Hexanoyl-ACP (n-C6:0ACP) + NADP+  (cytosol)
   Genes: APECO1_RS07150
   MetaNetX MNXR97866

76. Enoyl-[acyl-carrier-protein] reductase (NADPH) (n-C4:0), EC 2.3.1.86
   But-2-enoyl-[acyl-carrier protein] + H+ + NADPH -> Butyryl-ACP (n-C4:0ACP) + NADP+  (cytosol)
   Genes: APECO1_RS07150
   MetaNetX MNXR97864

77. D-alanine-D-alanine ligase (reversible), EC 6.3.2.4
   2 D-Alanine + ATP <-> ADP + D-Alanyl-D-alanine + H+ + Phosphate  (cytosol)
   Genes: APECO1_RS01940 or ddl [APECO1_RS00500]
   Rhea 11226, 11224; KEGG R01150; MetaNetX MNXR95678

78. UDP-N-acetylmuramoyl-L-alanyl-D-glutamyl-meso-2,6-diaminopimeloyl-D-alanyl-D-alanine synthetase, EC 6.3.2.10
   D-Alanyl-D-alanine + ATP + UDP-N-acetylmuramoyl-L-alanyl-D-gamma-glutamyl-meso-2,6-diaminopimelate -> ADP + H+ + Phosphate + UDP-N-acetylmuramoyl-L-alanyl-D-glutamyl-meso-2,6-diaminopimeloyl-D-alanyl-D-alanine  (cytosol)
   Genes: APECO1_RS00470
   MetaNetX MNXR105094

79. Phospho-N-acetylmuramoyl-pentapeptide-transferase (meso-2,6-diaminopimelate), EC 2.7.8.13
   Undecaprenyl phosphate + UDP-N-acetylmuramoyl-L-alanyl-D-glutamyl-meso-2,6-diaminopimeloyl-D-alanyl-D-alanine -> Undecaprenyl-diphospho-N-acetylmuramoyl-L-alanyl-D-glutamyl-meso-2,6-diaminopimeloyl-D-alanyl-D-alanine + UMP  (cytosol)
   Genes: APECO1_RS00475
   MetaNetX MNXR102373

80. UDP-N-acetylglucosamine-N-acetylmuramyl-(pentapeptide)pyrophosphoryl-undecaprenol N-acetylglucosamine transferase, EC 2.4.1.227
   UDP-N-acetyl-D-glucosamine + Undecaprenyl-diphospho-N-acetylmuramoyl-L-alanyl-D-glutamyl-meso-2,6-diaminopimeloyl-D-alanyl-D-alanine -> H+ + Undecaprenyl-diphospho-N-acetylmuramoyl-(N-acetylglucosamine)-L-ala-D-glu-meso-2,6-diaminopimeloyl-D-ala-D-ala + UDP  (cytosol)
   Genes: APECO1_RS00490
   Rhea 31228, 31227; KEGG R05032, R06174; MetaNetX MNXR139325

81. Ethanolamine ammonia-lyase, EC 4.3.1.7
   Ethanolamine -> Acetaldehyde + Ammonium  (cytosol)
   Genes: APECO1_RS13710 and APECO1_RS13715
   Rhea 15313, 15314; KEGG R00749; MetaNetX MNXR97968

82. Fatty-acid-CoA ligase (decanoate transport via vectoral Co-A coupling)
   ATP [cytosol] + CoA [cytosol] + Decanoate (n-C10:0) [periplasm] + H+ [periplasm] -> AMP [cytosol] + Decanoyl-CoA (n-C10:0CoA) [cytosol] + H+ [cytosol] + Diphosphate [cytosol]
   Genes: APECO1_RS09650 or APECO1_RS09130
   MetaNetX MNXR99142

83. Fatty-acid-CoA thioesterase (decanoate), EC 3.1.2.2
   Decanoyl-CoA (n-C10:0CoA) + H2O -> CoA + Decanoate (n-C10:0) + H+  (cytosol)
   Genes: APECO1_RS02300
   MetaNetX MNXR99127

84. Fatty-acid-CoA ligase (dodecanoate transport via vectoral Co-A coupling)
   ATP [cytosol] + CoA [cytosol] + Dodecanoate (n-C12:0) [periplasm] + H+ [periplasm] -> AMP [cytosol] + Dodecanoyl-CoA (n-C12:0CoA) [cytosol] + H+ [cytosol] + Diphosphate [cytosol]
   Genes: APECO1_RS09130 or APECO1_RS09650
   MetaNetX MNXR99144

85. Fatty-acid-CoA thioesterase (dodecanoate), EC 3.1.2.2
   Dodecanoyl-CoA (n-C12:0CoA) + H2O -> CoA + Dodecanoate (n-C12:0) + H+  (cytosol)
   Genes: APECO1_RS02300
   MetaNetX MNXR99128

86. Fatty-acid-CoA ligase (tetradecanoate transport via vectoral Co-A coupling)
   ATP [cytosol] + CoA [cytosol] + H+ [periplasm] + Tetradecanoate (n-C14:0) [periplasm] -> AMP [cytosol] + H+ [cytosol] + Diphosphate [cytosol] + Tetradecanoyl-CoA (n-C14:0CoA) [cytosol]
   Genes: APECO1_RS09130 or APECO1_RS09650
   MetaNetX MNXR99147

87. Fatty-acid-CoA thioesterase (tetradecanoate), EC 3.1.2.2
   H2O + Tetradecanoyl-CoA (n-C14:0CoA) -> CoA + H+ + Tetradecanoate (n-C14:0)  (cytosol)
   Genes: APECO1_RS02300
   MetaNetX MNXR99129

88. Fatty-acid-CoA ligase (tetradecenoate transport via vectoral Co-A coupling)
   ATP [cytosol] + CoA [cytosol] + H+ [periplasm] + Tetradecenoate (n-C14:1) [periplasm] -> AMP [cytosol] + H+ [cytosol] + Diphosphate [cytosol] + Tetradecenoyl-CoA (n-C14:1CoA) [cytosol]
   Genes: APECO1_RS09130 or APECO1_RS09650
   MetaNetX MNXR99149

89. Fatty-acid-CoA thioesterase (tetradecenoate)
   H2O + Tetradecenoyl-CoA (n-C14:1CoA) -> CoA + H+ + Tetradecenoate (n-C14:1)  (cytosol)
   Genes: APECO1_RS02300
   MetaNetX MNXR99130

90. Fatty-acid-CoA ligase (hexadecanoate transport via vectoral Co-A coupling)
   ATP [cytosol] + CoA [cytosol] + H+ [periplasm] + Hexadecanoate (n-C16:0) [periplasm] -> AMP [cytosol] + H+ [cytosol] + Palmitoyl-CoA (n-C16:0CoA) [cytosol] + Diphosphate [cytosol]
   Genes: APECO1_RS09130 or APECO1_RS09650
   Rhea 51716, 51719; MetaNetX MNXR99155

91. Fatty-acid-CoA thioesterase (hexadecanoate), EC 3.1.2.22, 3.1.2.2
   H2O + Palmitoyl-CoA (n-C16:0CoA) -> CoA + H+ + Hexadecanoate (n-C16:0)  (cytosol)
   Genes: APECO1_RS02300
   Rhea 16648, 16645; KEGG R01274; MetaNetX MNXR99131

92. Fatty-acid-CoA ligase (hexadecenoate transport via vectoral Co-A coupling)
   ATP [cytosol] + CoA [cytosol] + H+ [periplasm] + Hexadecenoate (n-C16:1) [periplasm] -> AMP [cytosol] + H+ [cytosol] + Hexadecenoyl-CoA (n-C16:1CoA) [cytosol] + Diphosphate [cytosol]
   Genes: APECO1_RS09650 or APECO1_RS09130
   MetaNetX MNXR99158

93. Fatty-acid-CoA thioesterase (hexadecenoate)
   H2O + Hexadecenoyl-CoA (n-C16:1CoA) -> CoA + H+ + Hexadecenoate (n-C16:1)  (cytosol)
   Genes: APECO1_RS02300
   MetaNetX MNXR99132

94. Fatty-acid-CoA ligase (octadecanoate transport via vectoral Co-A coupling)
   ATP [cytosol] + CoA [cytosol] + H+ [periplasm] + Octadecanoate (n-C18:0) [periplasm] -> AMP [cytosol] + H+ [cytosol] + Diphosphate [cytosol] + Stearoyl-CoA (n-C18:0CoA) [cytosol]
   Genes: APECO1_RS09130 or APECO1_RS09650
   Rhea 51723, 51720; MetaNetX MNXR99167

95. Fatty-acid-CoA thioesterase (octadecanoate), EC 3.1.2.2
   H2O + Stearoyl-CoA (n-C18:0CoA) -> CoA + H+ + Octadecanoate (n-C18:0)  (cytosol)
   Genes: APECO1_RS02300
   Rhea 30142, 30140; KEGG R08174; MetaNetX MNXR99133

96. Fatty-acid-CoA ligase (octadecenoate transport via vectoral Co-A coupling)
   ATP [cytosol] + CoA [cytosol] + H+ [periplasm] + Octadecenoate (n-C18:1) [periplasm] -> AMP [cytosol] + H+ [cytosol] + Octadecenoyl-CoA (n-C18:1CoA) [cytosol] + Diphosphate [cytosol]
   Genes: APECO1_RS09650 or APECO1_RS09130
   MetaNetX MNXR99173

97. Fatty-acid-CoA thioesterase (octadecenoate)
   H2O + Octadecenoyl-CoA (n-C18:1CoA) -> CoA + H+ + Octadecenoate (n-C18:1)  (cytosol)
   Genes: APECO1_RS02300
   MetaNetX MNXR99134

98. Glucosamine-1-phosphate N-acetyltransferase, EC 2.3.1.4, 2.3.1.157
   Acetyl-CoA + D-Glucosamine 1-phosphate -> N-Acetyl-D-glucosamine 1-phosphate + CoA + H+  (cytosol)
   Genes: APECO1_RS21290
   MetaNetX MNXR99841

99. UDP-N-acetylglucosamine diphosphorylase, EC 2.7.7.23
   N-Acetyl-D-glucosamine 1-phosphate + H+ + UTP -> Diphosphate + UDP-N-acetyl-D-glucosamine  (cytosol)
   Genes: APECO1_RS21290
   MetaNetX MNXR105033

100. UDP-N-acetylglucosamine:undecaprenylphosphate N-acetylglucosamine -1-phosphate transferase
   UDP-N-acetyl-D-glucosamine + Undecaprenyl phosphate -> UMP + Undecaprenyl diphospho N-acetyl-glucosamine  (cytosol)
   Genes: APECO1_RS21545
   MetaNetX MNXR95251

101. UDP-N-acetyl-D-mannosaminuronic acid transferase, EC 2.4.1.180
   UDP-N-acetyl-D-mannosaminouronate + Undecaprenyl diphospho N-acetyl-glucosamine -> H+ + UDP + Undecaprenyl-diphospho-N-acetylglucosamine-N-acetylmannosaminuronate  (cytosol)
   Genes: APECO1_RS21600
   Rhea 28367, 28369; KEGG R04477; MetaNetX MNXR95274

102. DTDP-N-4-acetamido-4,6-dideoxy-D-galactose transferase, EC 2.4.1.325
   DTDP-4-acetamido-4,6-dideoxy-D-galactose + Undecaprenyl-diphospho-N-acetylglucosamine-N-acetylmannosaminuronate -> DTDP + H+ + Undecaprenyl-diphospho N-acetylglucosamine-N-acetylmannosaminuronate-N-acetamido-4,6-dideoxy-D-galactose  (cytosol)
   Genes: APECO1_RS21590
   MetaNetX MNXR95151

103. UDP-N-acetylglucosamine 2-epimerase, EC 5.1.3.14
   UDP-N-acetyl-D-glucosamine <-> UDP-N-acetyl-D-mannosamine  (cytosol)
   Genes: APECO1_RS21555
   Rhea 17214, 17215; KEGG R00420; MetaNetX MNXR141025

104. UDP-N-acetyl-D-mannosamine oxidoreductase, EC 1.1.1.336
   H2O + 2 NAD+ + UDP-N-acetyl-D-mannosamine -> 3 H+ + 2 NADH + UDP-N-acetyl-D-mannosaminouronate  (cytosol)
   Genes: wecC [APECO1_RS21560]
   Rhea 25782, 25780; KEGG R03317; MetaNetX MNXR141283

105. UDP-N-acetylglucosamine 1-carboxyvinyltransferase, EC 2.5.1.7
   Phosphoenolpyruvate + UDP-N-acetyl-D-glucosamine -> Phosphate + UDP-N-acetyl-3-O-(1-carboxyvinyl)-D-glucosamine  (cytosol)
   Genes: APECO1_RS18395
   Rhea 18681, 18682; KEGG R00660; MetaNetX MNXR105032

106. UDP-N-acetylenolpyruvoylglucosamine reductase, EC 1.3.1.98
   H+ + NADPH + UDP-N-acetyl-3-O-(1-carboxyvinyl)-D-glucosamine -> NADP+ + UDP-N-acetylmuramate  (cytosol)
   Genes: APECO1_RS22670
   Rhea 12251, 12250; KEGG R03192; MetaNetX MNXR141027

107. UDP-N-acetylmuramoyl-L-alanine synthetase, EC 6.3.2.8
   L-Alanine + ATP + UDP-N-acetylmuramate -> ADP + H+ + Phosphate + UDP-N-acetylmuramoyl-L-alanine  (cytosol)
   Genes: APECO1_RS00495
   Rhea 23372, 23374; KEGG R03193; MetaNetX MNXR141024

108. UDP-N-acetylmuramoyl-L-alanyl-D-glutamate synthetase, EC 6.3.2.9
   ATP + D-Glutamate + UDP-N-acetylmuramoyl-L-alanine -> ADP + H+ + Phosphate + UDP-N-acetylmuramoyl-L-alanyl-D-glutamate  (cytosol)
   Genes: murD [APECO1_RS00480]
   Rhea 16430, 16429; KEGG R02783; MetaNetX MNXR105038

109. UDP-N-acetylmuramoyl-L-alanyl-D-glutamyl-meso-2,6-diaminopimelate synthetase, EC 6.3.2.13
   Meso-2,6-Diaminoheptanedioate + ATP + UDP-N-acetylmuramoyl-L-alanyl-D-glutamate -> ADP + H+ + Phosphate + UDP-N-acetylmuramoyl-L-alanyl-D-gamma-glutamyl-meso-2,6-diaminopimelate  (cytosol)
   Genes: APECO1_RS00465
   MetaNetX MNXR105013

110. UTP-glucose-1-phosphate uridylyltransferase (irreversible), EC 2.7.7.9, 2.7.7.64
   D-Glucose 1-phosphate + H+ + UTP -> Diphosphate + UDPglucose  (cytosol)
   Genes: APECO1_RS06545
   Rhea 19889, 19892; KEGG R00289; MetaNetX MNXR143121

111. UDPglucose 6-dehydrogenase, EC 1.1.1.22
   H2O + 2 NAD+ + UDPglucose -> 3 H+ + 2 NADH + UDP-D-glucuronate  (cytosol)
   Genes: APECO1_RS11275
   Rhea 23598, 23599; KEGG R00286; MetaNetX MNXR141783

112. Glucose-1-phosphate thymidylyltransferase, EC 2.7.7.24
   DTTP + D-Glucose 1-phosphate + H+ -> DTDPglucose + Diphosphate  (cytosol)
   Genes: APECO1_RS11320 or APECO1_RS21570
   Rhea 15226, 15227; KEGG R02328; MetaNetX MNXR99846

113. DTDPglucose 4,6-dehydratase, EC 4.2.1.46
   DTDPglucose -> DTDP-4-dehydro-6-deoxy-D-glucose + H2O  (cytosol)
   Genes: APECO1_RS21565 or APECO1_RS11330
   Rhea 17221, 17222; KEGG R06513; MetaNetX MNXR104761

114. DTDP-4-amino-4,6-dideoxy-D-glucose transaminase, EC 2.6.1.59
   DTDP-4-dehydro-6-deoxy-D-glucose + L-Glutamate -> 2-Oxoglutarate + DTDP-4-amino-4,6-dideoxy-D-galactose  (cytosol)
   Genes: APECO1_RS21580
   Rhea 28633, 28632; KEGG R04438; MetaNetX MNXR104758

115. DTDP-4-amino-4,6-dideoxy-D-glucose acetyltransferase, EC 2.3.1.210
   Acetyl-CoA + DTDP-4-amino-4,6-dideoxy-D-galactose -> CoA + DTDP-4-acetamido-4,6-dideoxy-D-galactose + H+  (cytosol)
   Genes: APECO1_RS21575
   Rhea 34445, 34443; KEGG R10142; MetaNetX MNXR104757

116. DTDP-4-dehydrorhamnose 3,5-epimerase, EC 5.1.3.13
   DTDP-4-dehydro-6-deoxy-D-glucose -> DTDP-4-dehydro-6-deoxy-L-mannose  (cytosol)
   Genes: APECO1_RS11315
   Rhea 16970, 16969; KEGG R06514; MetaNetX MNXR104759

117. DTDP-4-dehydrorhamnose reductase, EC 1.1.1.133
   DTDP-4-dehydro-6-deoxy-L-mannose + H+ + NADPH -> DTDP-L-rhamnose + NADP+  (cytosol)
   Genes: APECO1_RS11325
   Rhea 21796, 21797; KEGG R02777; MetaNetX MNXR104760

118. Glutamate racemase, EC 5.1.1.3
   D-Glutamate <-> L-Glutamate  (cytosol)
   Genes: APECO1_RS22645
   Rhea 12813, 12814; KEGG R00260; MetaNetX MNXR100288

119. Glutamine-fructose-6-phosphate transaminase, EC 2.6.1.16
   D-Fructose 6-phosphate + L-Glutamine -> D-Glucosamine 6-phosphate + L-Glutamate  (cytosol)
   Genes: APECO1_RS21285
   MetaNetX MNXR100107

120. Phosphoglucosamine mutase, EC 5.4.2.10
   D-Glucosamine 1-phosphate <-> D-Glucosamine 6-phosphate  (cytosol)
   Genes: APECO1_RS18330
   Rhea 23427, 23425; KEGG R02060; MetaNetX MNXR102526

121. Myo-inositol 1-phosphatase, EC 3.1.3.25
   H2O + 1D-myo-Inositol 1-phosphate -> Myo-Inositol + Phosphate  (cytosol)
   Genes: APECO1_RS14365
   Rhea 27670, 27671; KEGG R01185; MetaNetX MNXR101570

122. Undecaprenyl-diphosphatase
   H2O + Undecaprenyl diphosphate -> H+ + Phosphate + Undecaprenyl phosphate  (cytosol)
   Genes: APECO1_RS04085 or APECO1_RS07090 or APECO1_RS17795
   Rhea 17069, 17070; MetaNetX MNXR105042

123. Undecaprenyl phosphate 4-amino-4-deoxy L-arabinose synthase
   Undecaprenyl phosphate + Uridine 5''-diphospho-{beta}-4-deoxy-4-amino-L-arabinose -> Undecaprenyl phosphate-4-amino-4-deoxy-L-arabinose + UDP  (cytosol)
   Genes: APECO1_RS12565
   MetaNetX MNXR105134

124. Undecaprenyl-diphosphatase (periplasm)
   H2O + Undecaprenyl diphosphate -> H+ + Phosphate + Undecaprenyl phosphate  (periplasm)
   Genes: APECO1_RS07090 or APECO1_RS17795 or APECO1_RS04085
   Rhea 17069, 17070; MetaNetX MNXR105042

125. Fatty-acid-CoA ligase (hexanoate transport via vectoral Co-A coupling)
   ATP [cytosol] + CoA [cytosol] + H+ [periplasm] + Hexanoate (n-C6:0) [periplasm] -> AMP [cytosol] + H+ [cytosol] + Hexanoyl-CoA (n-C6:0CoA) [cytosol] + Diphosphate [cytosol]
   Genes: APECO1_RS09650 or APECO1_RS09130
   MetaNetX MNXR99204

126. Fatty-acid-CoA thioesterase (hexanoate)
   H2O + Hexanoyl-CoA (n-C6:0CoA) -> CoA + H+ + Hexanoate (n-C6:0)  (cytosol)
   Genes: APECO1_RS02300
   MetaNetX MNXR99139

127. Fatty-acid-CoA ligase (octanoate transport via vectoral Co-A coupling)
   ATP [cytosol] + CoA [cytosol] + H+ [periplasm] + Octanoate (n-C8:0) [periplasm] -> AMP [cytosol] + H+ [cytosol] + Octanoyl-CoA (n-C8:0CoA) [cytosol] + Diphosphate [cytosol]
   Genes: APECO1_RS09650 or APECO1_RS09130
   Rhea 51824, 51825; MetaNetX MNXR99206

128. Fatty-acid-CoA thioesterase (octanoate)
   H2O + Octanoyl-CoA (n-C8:0CoA) -> CoA + H+ + Octanoate (n-C8:0)  (cytosol)
   Genes: APECO1_RS02300
   Rhea 30143, 30144; MetaNetX MNXR99140

129. GDP-4-dehydro-6-deoxy-D-mannose epimerase, EC 5
   GDP-4-dehydro-6-deoxy-D-mannose -> GDP-4-oxo-L-fucose  (cytosol)
   Genes: APECO1_RS11385
   MetaNetX MNXR100087

130. GDP-4-oxo-L-fucose reductase, EC 1.1.1.271
   GDP-4-oxo-L-fucose + H+ + NADPH -> GDP-L-fucose + NADP+  (cytosol)
   Genes: APECO1_RS11385
   MetaNetX MNXR100393

131. GDP-mannose mannosyl hydrolase
   GDP-D-mannose + H2O -> GDP + H+ + D-Mannose  (cytosol)
   Genes: APECO1_RS11380
   Rhea 28102, 28104; MetaNetX MNXR100091

132. GDP-mannose phyrophosphatase, EC 3.6.1.-, 3.6.1.21
   GDP-D-mannose + H2O -> GMP + 2 H+ + D-Mannose 1-phosphate  (cytosol)
   Genes: APECO1_RS13800
   Rhea 27981, 27980; KEGG R00881; MetaNetX MNXR100092

133. Mannose-1-phosphate guanylyltransferase (GDP), EC 2.7.7.22
   GDP + H+ + D-Mannose 1-phosphate -> GDP-D-mannose + Phosphate  (cytosol)
   Genes: APECO1_RS11370
   Rhea 12906, 12908; KEGG R00883; MetaNetX MNXR101376

134. GDP-D-mannose dehydratase, EC 4.2.1.47
   GDP-D-mannose -> GDP-4-dehydro-6-deoxy-D-mannose + H2O  (cytosol)
   Genes: APECO1_RS11390
   Rhea 23823, 23822; KEGG R00888; MetaNetX MNXR100377

Genes: APECO1_RS16225, acpP, APECO1_59, APECO1_RS00950, fabG, APECO1_RS05525, APECO1_RS12900, APECO1_RS21590, APECO1_RS21545, APECO1_RS21600, APECO1_RS01940, ddl, APECO1_RS07150, APECO1_RS13710, APECO1_RS13715, APECO1_RS02055, APECO1_RS02300, APECO1_RS09650, APECO1_RS09130, APECO1_RS21290, APECO1_RS06545, APECO1_RS11320, APECO1_RS21570, APECO1_RS22645, APECO1_RS11385, APECO1_RS11380, APECO1_RS13800, APECO1_RS21285, APECO1_RS11390, APECO1_RS11370, APECO1_RS14365, APECO1_RS18330, APECO1_RS00475, APECO1_RS00465, APECO1_RS21575, APECO1_RS21580, APECO1_RS11315, APECO1_RS11325, APECO1_RS21565, APECO1_RS11330, wecC, APECO1_RS21555, APECO1_RS18395, APECO1_RS00490, murD, APECO1_RS00495, APECO1_RS22670, APECO1_RS04085, APECO1_RS07090, APECO1_RS17795, APECO1_RS11275, APECO1_RS00470, APECO1_RS12565